Gas1 (MGI:MGI:95655)
GO-CAM causal activity model. Organism: Mus musculus.

Annotated activities:
- Gas1 acts causally upstream of or within negative regulation of smoothened signaling pathway [direct assay: PMID 11572986]
- Gas1 acts causally upstream of or within negative regulation of apoptotic process [mutant phenotype: PMID 11456442]
- Gas1 acts causally upstream of or within positive regulation of mesenchymal cell proliferation (occurs in primary palate mesenchyme) [mutant phenotype: PMID 17525797]
- Gas1 acts causally upstream of or within middle ear morphogenesis [mutant phenotype: PMID 17525797]
- Gas1 acts causally upstream of or within eye morphogenesis [mutant phenotype: PMID 11456441]
- Gas1 acts causally upstream of or within positive regulation of cell population proliferation [mutant phenotype: PMID 11456442]
- Gas1 acts causally upstream of or within dorsal/ventral pattern formation (occurs in trunk somite) [mutant phenotype: PMID 17504940]
- Gas1 acts causally upstream of or within embryonic skeletal system development (results in development of maxilla) [genetic interaction, mutant phenotype: PMID 17504941]
- Gas1 acts causally upstream of or within embryonic skeletal system development (results in development of mandible) [genetic interaction: PMID 17504941]
- Gas1 acts causally upstream of or within programmed cell death [direct assay: PMID 11906213]
- Gas1 acts causally upstream of or within cell fate commitment (occurs in neural tube floor plate) [mutant phenotype: PMID 17504941]
- Gas1 acts causally upstream of or within regulation of cell cycle [author statement supported by traceable reference: PMID 11906213]
- Gas1 acts causally upstream of or within negative regulation of epithelial cell proliferation [mutant phenotype: PMID 11456441]
- Gas1 acts causally upstream of or within positive regulation of smoothened signaling pathway [direct assay, mutant phenotype: PMID 17504940, PMID 17525797]
- Gas1 acts causally upstream of or within negative regulation of mitotic cell cycle [sequence orthology: GO_REF:0000008]
- Gas1 acts causally upstream of or within embryonic skeletal system development (results in development of parietal bone) [genetic interaction, mutant phenotype: PMID 17504941]
- Gas1 acts causally upstream of or within outer ear morphogenesis [mutant phenotype: PMID 17525797]
- Gas1 acts causally upstream of or within cerebellum morphogenesis [mutant phenotype: PMID 11456442]
- Gas1 acts causally upstream of or within developmental growth (occurs in cerebellum) [mutant phenotype: PMID 11456442]
- Gas1 acts causally upstream of or within axon guidance (occurs in neural tube) [mutant phenotype: PMID 17504941]
- Gas1 acts causally upstream of or within embryonic skeletal system development (results in development of tympanic ring) [genetic interaction, mutant phenotype: PMID 17504941]
- Gas1 acts causally upstream of or within embryonic digit morphogenesis [mutant phenotype: PMID 17504940]
- Gas1 acts causally upstream of or within dorsal/ventral neural tube patterning (occurs in neural tube) [genetic interaction: PMID 17504941]
- Gas1 acts causally upstream of or within positive regulation of epithelial cell proliferation (occurs in primary palate epithelium) [mutant phenotype: PMID 17525797]
- Gas1 acts causally upstream of or within embryonic skeletal system development (results in development of axial skeleton) [genetic interaction: PMID 17504941]
- Gas1 acts causally upstream of or within camera-type eye development (results in development of eye) [mutant phenotype: PMID 17525797]
- Gas1 acts causally upstream of or within roof of mouth development (results in development of secondary palate) [mutant phenotype: PMID 17525797]
- Gas1 acts causally upstream of or within embryonic morphogenesis [genetic interaction: PMID 17504941]
- Gas1 acts causally upstream of or within embryonic cranial skeleton morphogenesis [genetic interaction: PMID 17525797]
- Gas1 acts causally upstream of or within negative regulation of extrinsic apoptotic signaling pathway in absence of ligand [direct assay: PMID 15070677]
- Gas1 acts causally upstream of or within cell fate commitment [mutant phenotype: PMID 11456441]
- Gas1 has protein binding; input Birc2 [physical interaction: PMID 11906213]
- Gas1 has protein binding; input Shh [physical interaction: PMID 11572986]
Other statements:
- Gas1 (located in membrane) [direct assay: PMID 11906213]
- Gas1 (located in plasma membrane) [direct assay: PMID 10996315]